Rxfp3 (MGI:MGI:2441827)
Organism: Mus musculus
Type: Gene Ontology causal activity model

Annotated activities:
- Rxfp3 has G protein-coupled peptide receptor activity [direct assay: PMID 16378626]
- Rxfp3 acts causally upstream of or within phospholipase C-activating G protein-coupled receptor signaling pathway [direct assay: PMID 16378626]
Other statements:
- Rxfp3 (located in membrane) [curator inference: PMID 16378626]